Relations of Homo sapiens REC8 in Comparative Toxicogenomics Database, through Pathway Commons
This database curates links between chemicals and genes. Its gene-to-gene pairs are inferred by rule, often only because both genes are linked to the same chemical, so the cited papers may not show a direct effect.

REC8 has its expression controlled by NOG [PMID 27188386].
REC8 is affected by 4,4'-sulfonyldiphenol [PMID 31601247]; 5-aza-2'-deoxycytidine [PMID 21856257]; CGP 52608 [PMID 28238834]; FR900359 [PMID 37730182]; N(alpha)-methyl-L-tryptophan [PMID 31054353]; S-(1,2-dichlorovinyl)-L-cysteine [PMID 35811015]; acrylamide [PMID 32763439]; all-trans-retinoic acid [PMID 21934132, 33167477]; aristolochic acid A [PMID 33212167]; bis(2-chloroethyl) sulfide [PMID 25102026]; bisphenol A [PMID 31601247]; cadmium atom [PMID 35301059]; carbamazepine [PMID 25979313]; copper(II) sulfate [PMID 19549813]; dorsomorphin [PMID 27188386]; entinostat [PMID 26272509, 27188386]; fulvestrant [PMID 31601247]; lipopolysaccharide [PMID 35811015]; methylmercury chloride [PMID 28001369]; nickel atom [PMID 24768652, 25583101]; ozone [PMID 35430440]; temozolomide [PMID 31758290]; thapsigargin [PMID 22378314]; tris(2-butoxyethyl) phosphate [PMID 29024780]; tunicamycin [PMID 22378314].
REC8 is affected by valproic acid [PMID 23179753, 24935251, 25979313, 29154799]; vorinostat [PMID 27188386].
REC8 is in a complex with RORA.